Tyrosine kinase pathways leading to CARD9 and TLR signaling responses
Src-family and Syk Kinases in Activating and Inhibitory Pathways in Innate Immune Cells: Signaling Cross Talk. Clifford A. Lowell. Cold Spring Harb Perspect Biol. 2011 Mar;3(3):a002352. PMC3039931, Figure 2

Tyrosine kinase pathways leading to CARD9 and TLR signaling responses. The central role of the CARD9/Malt1/Bcl10 complex in activating primarily the NF-κB pathway and to a lesser extent the MAPK pathway is shown (see ). Engagement of C-type lectin receptors, leading to Syk activation, is coupled to the CARD9 complex through an unclear pathway, but may involve PKCs. This in turn directly leads to activation of IKK, which in turn activates downstream NF-κB pathways (see ). The importance of this pathway in innate immune cell recognition has been revealed by the similar defect in host defense in mice lacking either the C-type lectin receptors, Syk, or CARD9 (). The CARD9 complex may also facilitate the ability of the TLRs to engage downstream MAPK pathway activation. Upstream of the TLRs, the major cytoplasmic tyrosine kinase involved in this innate immune receptor function is Tec-family members, as revealed by poor TLR signaling function in cells derived from either mice or humans lacking various Tec kinases. It remains unclear how the Tec kinases operate in the TLR pathway, but could involve phosphorylation of signaling adapters MyD88 or Mal.

Text mining of the figure suggests these Homo sapiens genes: SYK, CARD9, MALT1, MYD88, TEC
